MNXR112575: 2,4-dichloro-3-oxoadipate:NADP+ oxidoreductase

Reaction: H(+) (MNXM1) + 2,4-dichloro-3-oxoadipate(2-) (MNXM34512) + 2 NADP(+) (MNXM5) + chloride (MNXM735978) = 2 NADPH (MNXM738702) + 2,3,5-trichloromaleylacetic acid (MNXM8039)
Mass and charge balanced.
EC numbers: 1.3.1.32 (maleylacetate reductase)

The same reaction in each source database:
- KEGG R09138 (2,4-dichloro-3-oxoadipate:NADP+ oxidoreductase): 2,3,5-Trichloromaleylacetate + 2 NADPH + 2 H+ <=> 2,4-Dichloro-3-oxoadipate + 2 NADP+ + Hydrochloric acid
- ModelSEED rxn16000 (2,4-dichloro-3-oxoadipate:NADP+ oxidoreductase; R09138): 2 NADPH + H+ + 2,3,5-Trichloromaleylacetate = 2 NADP + Cl- + 2,4-Dichloro-3-oxoadipate
